Enterobactin biosynthesis in Shigella flexneri serotype X (strain 2002017)

Class: Siderophore biosynthesis

Member: Proofreading thioesterase EntH, gene entH (SFxv_0564), UniProt D2A996, EC 3.1.2.-
  Location: Cytoplasm
  Function: Required for optimal enterobactin synthesis. Acts as a proofreading enzyme that prevents EntB misacylation by hydrolyzing the thioester bound existing between EntB and wrongly charged molecules.
  Evidence for the pathway: by sequence model
